# azr1

Organism: Schizosaccharomyces pombe
Source: Gene Ontology annotations (PomBase)

Targets (1):
- coq7 (SPBC337.15c), ubiquinone biosynthesis protein Coq7: target of protein serine/threonine phosphatase activity, sequence similarity, PMID 30267671

Regulator gene: SPAC1556.03, type 2C protein phosphatase Azr1
